Type: peptide

Targets:
NMU1 receptor [NMUR1] (agonist, full agonist; pEC50 8.5-9.0; human; PMID 24222478)
NMU2 receptor [NMUR2] (agonist, full agonist; pEC50 8.5-9.0; human; PMID 24222478)

Ligand: HAS-NMU